Protoporphyrin-IX biosynthesis in Brucella ovis (strain ATCC 25840 / 63/290 / NCTC 10512)

Class: Porphyrin-containing compound metabolism

Sub-pathway: coproporphyrinogen-III from 5-aminolevulinate
Step 2 of 4: Porphobilinogen deaminase, gene hemC (BOV_1815), UniProt A5VSL5, EC 2.5.1.61
  4 porphobilinogen + H2O = hydroxymethylbilane + 4 NH4(+) [RHEA:13185]
  Cofactors: dipyrromethane
  Function: Tetrapolymerization of the monopyrrole PBG into the hydroxymethylbilane pre-uroporphyrinogen in several discrete steps.
  Evidence for the pathway: by sequence model
Step 4 of 4: Uroporphyrinogen decarboxylase, gene hemE (BOV_1986), UniProt A5VT24, EC 4.1.1.37
  uroporphyrinogen III + 4 H(+) = coproporphyrinogen III + 4 CO2 [RHEA:19865]
  Location: Cytoplasm
  Evidence for the pathway: by sequence model
